Succindialdehyde (cpd16587) in ModelSEED biochemistry

formula C4H6O2, charge 0, mass 86.0; SMILES O=CCCC=O; InChIKey PCSMJKASWLYICJ-UHFFFAOYSA-N

Synonyms: Succinic aldehyde

KEGG C16835; BiGG sucald

Formed in:
- O2 + Tegafur + Reduced flavoprotein <=> H2O + 5-FU + Oxidized flavoprotein + Succindialdehyde (rxn12024, EC 1.14.14.1)
- O2 + 2 H+ + Tegafur + Reduced flavoprotein (cytochrome P-450) <=> H2O + 5-FU + Succindialdehyde + Oxidized flavoprotein (cytochrome P-450) (rxn34694)